UMP biosynthesis via de novo pathway in Aspergillus niger

Class: Pyrimidine metabolism

Sub-pathway: UMP from orotate
Step 2 of 2: Orotidine 5'-phosphate decarboxylase, gene pyrG, UniProt P07817, EC 4.1.1.23
  orotidine 5'-phosphate + H(+) = UMP + CO2 [RHEA:11596]
